PLIN2: pathway-derived functional interactions
Reactome functional interaction network. Organism: Homo sapiens.

- PLIN2 is acted on by [activation] CHMP2A, CHMP2B, CHMP3, CHMP4A, CHMP4B, CHMP4C, CHMP6, CHMP7, MVB12A, MVB12B, TSG101, UBAP1, VPS28, VPS37A, VPS37B, VPS37C, VPS37D.
- PLIN2 is acted on by [catalysis, same complex, shared input] PRKAA2.
- PLIN2 is acted on by [catalysis] PRKAB1, PRKAB2, PRKAG1, PRKAG2, PRKAG3.
- PLIN2 is acted on by [expression control] HIF1A.
- PLIN2 is functionally linked, without direction, to [same complex, shared input] HSP90AA1, HSP90AB1, HSPA8, LAMP2.